Reaction: (S)-methylmalonate semialdehyde:NAD+ oxidoreductase
KEGG reaction R03869

[Equation]
(S)-Methylmalonate semialdehyde + NAD+ + H2O <=> Methylmalonate + NADH + H+

[Compounds]
  H2O (C00001, H2O)
  NAD+ (C00003, C21H28N7O14P2)
  NADH (C00004, C21H29N7O14P2)
  H+ (C00080, H)
  Methylmalonate (C02170, C4H6O4)
  (S)-Methylmalonate semialdehyde (C06002, C4H6O3)

[Substrate-product pairs]
  NAD+ / NADH (RC00001)
  Methylmalonate / (S)-Methylmalonate semialdehyde (RC00242)

[Pathways]
  Valine, leucine and isoleucine degradation (map00280)
  Metabolic pathways (map01100)

[Enzymes]
  aldehyde dehydrogenase (NAD+) (EC 1.2.1.3)

[Orthologs]
  aldehyde dehydrogenase (NAD+) (ALDH, K00128): human ALDH2, ALDH1B1, ALDH3A2; budding yeast ALD5, HFD1, ALD3, ALD2, ALD4, ALD6; Arabidopsis ALDH2B7, ALDH3H1, ALDH2B4, ALDH22A1, ALDH3I1, ALDH3F1
  aldehyde dehydrogenase family 9 member A1 (ALDH9A1, K00149): human ALDH9A1
  aldehyde dehydrogenase family 7 member A1 (ALDH7A1, K14085): human ALDH7A1; Arabidopsis ALDH7B4

[Cross-references]
  RHEA: 31046
